Relations of Homo sapiens MAP6D1 in Comparative Toxicogenomics Database, through Pathway Commons
This database curates links between chemicals and genes. Its gene-to-gene pairs are inferred by rule, often only because both genes are linked to the same chemical, so the cited papers may not show a direct effect.

MAP6D1 has its expression controlled by PIK3CA [PMID 20453058].
MAP6D1 is affected by 17beta-estradiol [PMID 31614463]; 2,3,7,8-tetrachlorodibenzodioxine [PMID 17555868]; Copper [PMID 20971185]; N(alpha)-methyl-L-tryptophan [PMID 31054353]; Vitamin E [PMID 19244175]; all-trans-retinoic acid [PMID 23724009]; benzo[a]pyrene [PMID 27901495, 30157460]; benzo[e]pyrene [PMID 30157460]; bisphenol A [PMID 31601247]; butanal [PMID 26079696]; cisplatin [PMID 27392435]; fulvestrant [PMID 31601247]; hydrogen peroxide [PMID 20044591]; lead(0) [PMID 19921347]; methapyrilene [PMID 30157460]; methyl methanesulfonate [PMID 23649840]; pentanal [PMID 26079696]; silicon dioxide [PMID 25895662]; sunitinib [PMID 31533062]; temozolomide [PMID 31758290]; valproic acid [PMID 23179753, 25979313].